# COL4A4
Type: protein
Organism: Homo sapiens
Identifier: P53420
Protein name: Collagen alpha-4(IV) chain

Targets:
- COL4A4 up-regulates ECM_synthesis (phenotype). PMID 12778132
- COL4A4 up-regulates the activity of A1/b1 integrin (complex) by binding. PMID 35267698
- COL4A4 up-regulates the activity of A2/b1 integrin (complex) by binding. PMID 12123670